RYBP: pathway-derived functional interactions
Reactome functional interaction network. Organism: Homo sapiens.

- RYBP acts on and is inhibited (-) by [activation, inhibition] E2F7.
- RYBP is functionally linked, without direction, to [same complex, shared input] E2F3, TFDP1, TFDP2.
- RYBP is functionally linked, without direction, to [same complex] AUTS2, BMI1, CSNK2A1, CSNK2A2, CSNK2B, E2F2, L3MBTL2, PCGF2, PCGF5, PCGF6, PHC1, PHC3, RING1, RNF2, YY1.